Anti-AD effects of fibrinolytic system
The Double-Edged Sword Effect of the Fibrinolytic System in Alzheimer’s Disease. Mingqing Tang, et al. Cell Mol Neurobiol. 2026 Dec;46(NA). PMC12992866, F5

Anti-AD effects of fibrinolytic system. A Schematic map of the conventional fibrinolytic system; B Representative structures of plasmin and tPA; C Anti-AD pathways of fibrinolytic system: degrade Aβ directly (indicated with black arrow), improve the microenvironment of CNS (indicated with yellow arrows), and, improve the microenvironment of cerebrovascular (indicated with purple and red arrows)
